# Akap6-Ppp2ca-Prkaca-Ryr2 complex
Organism: Rattus norvegicus
Source: CORUM 5.0

Subunits:
1. Akap6
2. Ppp2ca
3. Prkaca
4. Ryr2